One subsystem of iEC1349_Crooks, a genome-scale metabolic model of Escherichia coli ATCC 8739: 24 reactions and 24 genes.
The model file names no subsystems; reactions are grouped by the subsystem or pathway that their identifiers have in BiGG, VMH, KEGG or MetaCyc, so a group may be only a fragment of its pathway.

reaction | equation | compartment | EC | gene rule | PMID
3-deoxy-D-arabino-heptulosonate 7-phosphate synthetase | D-Erythrose 4-phosphate + H2O + Phosphoenolpyruvate => 2-Dehydro-3-deoxy-D-arabino-heptonate 7-phosphate + Phosphate | cytosol | 2.5.1.54 | ECOLC_RS05785 or ECOLC_RS15585 or ECOLC_RS10355 | -
3-dehydroquinate synthase | 2-Dehydro-3-deoxy-D-arabino-heptonate 7-phosphate => 3-Dehydroquinate + Phosphate | cytosol | 4.2.3.4 | ECOLC_RS01725 | -
3-dehydroquinate dehydratase, irreversible | 3-Dehydroquinate => 3-Dehydroshikimate + H2O | cytosol | 4.2.1.10 | ECOLC_RS10420 | -
Shikimate dehydrogenase | 3-Dehydroshikimate + H+ + NADPH <=> NADP+ + Shikimate | cytosol | 1.1.1.25, 1.1.1.282 | ECOLC_RS10425 or ECOLC_RS02270 | -
Shikimate kinase | ATP + Shikimate => ADP + H+ + Shikimate 5-phosphate | cytosol | 2.7.1.71 | ECOLC_RS01720 or ECOLC_RS17430 | -
3-phosphoshikimate 1-carboxyvinyltransferase | Phosphoenolpyruvate + Shikimate 5-phosphate <=> 5-O-(1-Carboxyvinyl)-3-phosphoshikimate + Phosphate | cytosol | 2.5.1.19 | ECOLC_RS14440 | -
Chorismate synthase | 5-O-(1-Carboxyvinyl)-3-phosphoshikimate => Chorismate + Phosphate | cytosol | 4.2.3.5 | ECOLC_RS07115 | -
Anthranilate synthase | Chorismate + L-Glutamine => Anthranilate + L-Glutamate + H+ + Pyruvate | cytosol | 4.1.3.27 | ECOLC_RS12670 and ECOLC_RS12665 | -
Acetyl-CoA:anthranilate acetyltransferase | Acetyl-CoA + Anthranilate => N-Acetylanthranilate + CoA | cytosol | - | ECOLC_RS11745 | -
Anthranilate phosphoribosyltransferase | Anthranilate + 5-Phospho-alpha-D-ribose 1-diphosphate => Diphosphate + N-(5-Phospho-D-ribosyl)anthranilate | cytosol | 2.4.2.18 | ECOLC_RS12670 | -
Phosphoribosylanthranilate isomerase (irreversible) | N-(5-Phospho-D-ribosyl)anthranilate => 1-(2-Carboxyphenylamino)-1-deoxy-D-ribulose 5-phosphate | cytosol | 5.3.1.24 | ECOLC_RS12675 | -
Indole-3-glycerol-phosphate synthase | 1-(2-Carboxyphenylamino)-1-deoxy-D-ribulose 5-phosphate + H+ => C'-(3-Indolyl)-glycerol 3-phosphate + CO2 + H2O | cytosol | 4.1.1.48 | ECOLC_RS12675 | -
Tryptophan synthase (indoleglycerol phosphate) | C'-(3-Indolyl)-glycerol 3-phosphate + L-Serine => Glyceraldehyde 3-phosphate + H2O + L-Tryptophan | cytosol | 4.2.1.20 | ECOLC_RS12685 and ECOLC_RS12680 | -
Tryptophanase (L-tryptophan) | H2O + L-Tryptophan <=> Indole + Ammonium + Pyruvate | cytosol | 4.1.99.1 | ECOLC_RS23140 | -
Tryptophan synthase (indole) | Indole + L-Serine => H2O + L-Tryptophan | cytosol | 4.2.1.122, 4.2.1.20 | ECOLC_RS12685 and ECOLC_RS12680 | -
Tryptophan synthase (indoleglycerol phosphate) | C'-(3-Indolyl)-glycerol 3-phosphate => Glyceraldehyde 3-phosphate + Indole | cytosol | 4.1.2.8, 4.2.1.20 | ECOLC_RS12685 and ECOLC_RS12680 | -
Phenylalanine transaminase | 2-Oxoglutarate + L-Phenylalanine <=> L-Glutamate + Phenylpyruvate | cytosol | 2.6.1.57, 2.6.1.5, 2.6.1.9, 2.6.1.1 | ECOLC_RS21365 or ECOLC_RS14340 or ECOLC_RS22840 | -
Tyrosine transaminase | 2-Oxoglutarate + L-Tyrosine <=> 3-(4-Hydroxyphenyl)pyruvate + L-Glutamate | cytosol | 2.6.1.57, 2.6.1.5, 2.6.1.9, 2.6.1.1 | ECOLC_RS21365 or ECOLC_RS14340 | -
Prephenate dehydrogenase  NADP | 3-(4-Hydroxyphenyl)pyruvate + CO2 + NADPH => NADP+ + Prephenate | cytosol | 1.3.1.13 | tyrA [ECOLC_RS05790] | -
Prephenate dehydratase | H+ + Prephenate => CO2 + H2O + Phenylpyruvate | cytosol | 4.2.1.91, 4.2.1.51 | ECOLC_RS05795 | -
Prephenate dehydrogenase | NAD+ + Prephenate => 3-(4-Hydroxyphenyl)pyruvate + CO2 + NADH | cytosol | 1.3.1.12 | tyrA [ECOLC_RS05790] | -
Chorismate mutase | Chorismate => Prephenate | cytosol | 5.4.99.5 | ECOLC_RS05795 or tyrA [ECOLC_RS05790] | -
Quinate dehydrogenase | NAD+ + Quinate <=> 3-Dehydroquinate + 2 H+ + NADH | cytosol | 1.1.1.24, 1.1.1.282 | ECOLC_RS10425 | -
Phospho-L-tyrosine phosphatase (periplasmic) | H2O + Phosphotyrosine => Phosphate + L-Tyrosine | periplasm | - | ECOLC_RS21355 | -

Genes: ECOLC_RS11745, ECOLC_RS12670, ECOLC_RS12665, ECOLC_RS01725, ECOLC_RS10420, ECOLC_RS05785, ECOLC_RS15585, ECOLC_RS10355, ECOLC_RS12675, ECOLC_RS21365, ECOLC_RS14340, ECOLC_RS22840, ECOLC_RS05795, tyrA, ECOLC_RS14440, ECOLC_RS10425, ECOLC_RS01720, ECOLC_RS17430, ECOLC_RS02270, ECOLC_RS12685, ECOLC_RS12680, ECOLC_RS23140, ECOLC_RS21355, ECOLC_RS07115

Subsystem: Tyrosine, Tryptophan, and Phenylalanine Metabolism